Viridiplantae: enzymatic reactions outside pathways, EC 4.4

Source: PlantCyc

Reactions:
- a reduced two electron carrier + L-selenocysteine => L-alanine + selenide + an oxidized electron carrier + 2 H+ (EC 4.4.1.16; SELENOCYSTEINE-LYASE-RXN)
   enzyme: selenocysteine lyase [Arabidopsis thaliana], encoded by ABA3 (AT1G16540); evidence: PMID 11549764, 15561708, 11553608. Note: The activation of plant enzymes such as aldehyde oxidase (AO) and xanthine dehydrogenase (XDH) depends on the sulfo-form of molybdenum cofactor (moco). The sulfuration of moco is catalyzed by moco sulfurase (ABA3) that converts the dioxo-molybdenum center of the protein to a monooxo/monosulfur-molybdenum center. Moco sulfurase, isolated and cloned from Arabidopsis thaliana, is a two-domain protein that possesses an N-terminal ABA3-NifS domain expressing pyridoxal phosphate (PLP)-dependent sulfurase activity and a C-terminal domain probably involved in recognizing target enzymes and posttranslational activation of ABA3. The NifS domain of moco sulfurase binds PTP cofactor generating a enzyme-bound persulfide intermediate that results from the desulfuration of cysteine. Other than comparable NifS-like proteins the donor sulfur is not used for the formation of [Fe-S] cluster assembly but transferred to moco itself. It appears that ABA3 forms homodimer mediated by ABA3-NifS which allows mobilizing of two sulfurs for the dimeric target enzymes AO and XDH. Moco sulfurase (ABA3) seems to be ubiquitously expressed in plants, the expression being strongly enhanced in response to drought, salt or abscisic acid (ABA) treatment. In vitro experiments suggest that this enzyme can also catalyze the decomposition of L-selenocysteine, however, this compound is not expected to be a natural substrate for this enzyme.
   enzyme: selenocysteine lyase [Arabidopsis thaliana], encoded by AT1G08490; located in chloroplast; evidence: PMID 12033984, 12427997, 16437155, 17372218. Note: The cDNA encoding cysteine desulfurase (NFS2) has been identified and characterized in Arabidopsis thalinana. The molecular function of the cysteine desulfurase as catalyzing the formation of L-alanine and elemental sulphur by using L-cysteine as a substrate has been demonstrated in E. coli where the Arabidopsis gene has been recombinant expressed. Both seleno-cysteine as well as cysteine appeared to be suitable substrates but the enzyme expressed a much higher activity towards the seleno-substrate. The subcellular location was found to be the chloroplast by using GFP-fusion proteins. Proteins involved in the sulfur (SUF) protein-mediated Fe-S cluster biogenesis such as AtSufE have been shown to induce both the mitochondrial and the plastidic form (this gene) of cysteine desulfursase. Silencing of the plastidic cysteine desulfurase did not influence the mitochondrial form indicating that mitochondria and chloroplasts have separate, crucial cysteine desulfurases and Fe-S cluster assembly mechanisms.
- L-djenkolate + H2O => S-(sulfanylmethyl)-L-cysteine + pyruvate + ammonium (EC 4.4.1.13; RXN-18212)
   enzyme: L-djenkolate β-lyase [Arabidopsis thaliana], encoded by AT3G57050; inhibited by (2S,3E)-2-amino-4-(2-aminoethoxy)but-3-enoate; located in chloroplast; evidence: PMID 8973544, 11402193. Note: The Km for substrate cystathionine is 0.22 mM.
- D-cysteine + H2O => ammonium + pyruvate + hydrogen sulfide (EC 4.4.1.15; DCYSDESULF-RXN)
   enzyme: D-cysteine desulfhydrase [Arabidopsis thaliana], encoded by AT1G48420
- L-methionine + H2O => methanethiol + 2-oxobutanoate + ammonium (EC 4.4.1.11; METHIONINE-GAMMA-LYASE-RXN)
   enzyme: methionine γ-lyase [Arabidopsis thaliana], encoded by AT1G64660; evidence: PMID 17030798. Note: The first reported plant methionine &gamm;-lyase, involved in methionine degradation. Western blots showed that the enzyme expression was strongly induced by high levels of methionine.
- S-fenclorimyl-L-cysteine + H2O => 6-chloro-2-phenyl-4-sulfanylpyrimidine + pyruvate + ammonium (EC 4.4.1.13; RXN-19583)
   enzyme: S-fenclorimyl-L-cysteine β-lyase [Arabidopsis thaliana], encoded by AT3G57050; located in chloroplast; evidence: PMID 8973544, 11402193. Note: The Km for substrate cystathionine is 0.22 mM.
- (Z)-1-(L-cystein-S-yl)-N-hydroxy-2-(1H-indol-3-yl)ethan-1-imine + H2O <=> H+ + (Z)-2-(1H-indol-3-yl)-1-thioacetohydroximate + pyruvate + ammonium (EC 4.4.1; RXN-8071)
   enzyme: alkylthiohydroximate C-S lyase [Arabidopsis thaliana], encoded by AT2G20610; evidence: PMID 14871316. Note: Three lines of evidence were shown to indicate SUR1 is a C-S lyase in glucosinolate biosynthesis: 1) in vivo feeding experiment to the SUR1 mutant plant with p-hydroxyphenylacetaldoxime accumulated the expected C-S lyase substrate S-(p-hydroxyphenylacetohydroximoyl)-L-cysteine; 2) the SUR1 mutant accumulates much less of all glucosinolates measured, compared with the wild type plants, including methionine-, tryptophan- and phenylalanine-derived glucosinolates. It indicates that SUR1 is involved in the C-S lyase step for all glucosinolate biosynthesis; 3) the enzyme activity was further confirmed with the recombinant protein in E. coli, with a commonly used C-S lyase substrate djenkolic acid.
